hsa-miR-532-5p
Homo sapiens, DIANA-TarBase

Experimentally supported targets (65):
- ACAD9 (acyl-CoA dehydrogenase family member 9)
- AEBP2 (AE binding protein 2)
- ARAP1 (ArfGAP with RhoGAP domain, ankyrin repeat and PH domain 1)
- B2M (beta-2-microglobulin)
- CCND2 (cyclin D2)
- CCSER2 (coiled-coil serine rich protein 2)
- CCT5 (chaperonin containing TCP1 subunit 5)
- CDCA7L (cell division cycle associated 7 like)
- CHD6 (chromodomain helicase DNA binding protein 6)
- COL12A1 (collagen type XII alpha 1 chain)
- COL5A2 (collagen type V alpha 2 chain)
- CRYBG1 (crystallin beta-gamma domain containing 1)
- CTDSP2 (CTD small phosphatase 2)
- DCTN1 (dynactin subunit 1)
- FBXO46 (F-box protein 46)
- FHIP2A (FHF complex subunit HOOK interacting protein 2A)
- FNBP1 (formin binding protein 1)
- FOSL1 (FOS like 1, AP-1 transcription factor subunit)
- FST (follistatin)
- G3BP2 (G3BP stress granule assembly factor 2)
- H2AX (H2A.X variant histone)
- HNRNPF (heterogeneous nuclear ribonucleoprotein F)
- IFNGR2 (interferon gamma receptor 2)
- JARID2 (jumonji and AT-rich interaction domain containing 2)
- KCMF1 (potassium channel modulatory factor 1)
- KDM6A (lysine demethylase 6A)
- KPNA3 (karyopherin subunit alpha 3)
- LASP1 (LIM and SH3 protein 1)
- LRRC40 (leucine rich repeat containing 40)
- MED12 (mediator complex subunit 12)
- MICAL2 (microtubule associated monooxygenase, calponin and LIM domain containing 2)
- MOSPD2 (motile sperm domain containing 2)
- MPZL1 (myelin protein zero like 1)
- MYDGF (myeloid derived growth factor)
- NFKB1 (nuclear factor kappa B subunit 1)
- NR1D1 (nuclear receptor subfamily 1 group D member 1)
- NRP1 (neuropilin 1)
- NUCKS1 (nuclear casein kinase and cyclin dependent kinase substrate 1)
- NUP58 (nucleoporin 58)
- PABPC1 (poly(A) binding protein cytoplasmic 1)
- PIP4K2C (phosphatidylinositol-5-phosphate 4-kinase type 2 gamma)
- PTPRF (protein tyrosine phosphatase receptor type F)
- RANBP2 (RAN binding protein 2)
- RCAN1 (regulator of calcineurin 1)
- RNF24 (ring finger protein 24)
- RUNX2 (RUNX family transcription factor 2)
- SF3A1 (splicing factor 3a subunit 1)
- SLC35E2B (solute carrier family 35 member E2B)
- SNRNP200 (small nuclear ribonucleoprotein U5 subunit 200)
- SPATS2 (spermatogenesis associated serine rich 2)
- SPRYD3 (SPRY domain containing 3)
- SRP68 (signal recognition particle 68)
- SS18 (SS18 subunit of BAF chromatin remodeling complex)
- SYNE1 (spectrin repeat containing nuclear envelope protein 1)
- TACC1 (transforming acidic coiled-coil containing protein 1)
- TGS1 (trimethylguanosine synthase 1)
- TMED7 (transmembrane p24 trafficking protein 7)
- TMEM51 (transmembrane protein 51)
- UBB (ubiquitin B)
- UBC (ubiquitin C)
- USP37 (ubiquitin specific peptidase 37)
- WARS1 (tryptophanyl-tRNA synthetase 1)
- ZKSCAN1 (zinc finger with KRAB and SCAN domains 1)
- ZNF609 (zinc finger protein 609)
- ZNF708 (zinc finger protein 708)
